Ortholog: paromamine 6'-oxidase / 2'-deamino-2'-hydroxyparomamine 6'-oxidase
KEGG ortholog K20566
Symbol: kanI
EC: 1.1.3.43, 1.1.3.-

Reactions catalysed:
- Paromamine + Oxygen <=> 6'-Dehydro-6'-oxoparomamine + Hydrogen peroxide (R08896)
- 2'-Deamino-2'-hydroxyparomamine + Oxygen <=> 2'-Deamino-2'-hydroxy-6'-dehydroparomamine + Hydrogen peroxide (R10207)
- Kanamycin X + Oxygen <=> 6'-Oxokanamycin X + Hydrogen peroxide (R11267)
- Kanamycin C + Oxygen <=> 6'-Oxokanamycin C + Hydrogen peroxide (R11268)

Pathways:
- Neomycin, kanamycin and gentamicin biosynthesis (map00524)
- Biosynthesis of secondary metabolites (map01110)

Functional classification:
- Enzymes > 1. Oxidoreductases > 1.1  Acting on the CH-OH group of donors > 1.1.3  With oxygen as acceptor > 1.1.3.43  paromamine 6'-oxidase

Cross-references:
- COG: COG2303

References:
- Kharel MK et al. A gene cluster for biosynthesis of kanamycin from Streptomyces kanamyceticus: comparison with gentamicin biosynthetic gene cluster. Arch Biochem Biophys 429:204-14 (2004) doi:10.1016/j.abb.2004.06.009
- Park JW et al. Discovery of parallel pathways of kanamycin biosynthesis allows antibiotic manipulation. Nat Chem Biol 7:843-52 (2011) doi:10.1038/nchembio.671
